A KEGG ortholog group

Functional classification:
  KEGG Orthology (KO) > Not Included in Pathway or Brite > Poorly characterized > Function unknown

The ortholog described above: uncharacterized protein
KEGG ortholog K07128

Cross-references:
  COG: COG2401
